resiniferatoxin
Mus musculus, Comparative Toxicogenomics Database, MeSH C024353

Resiniferatoxin results in decreased expression of protein:
- Calca, Tac1, Uchl1 (PMID 18219259)

Resiniferatoxin results in increased expression of protein:
- Tnfrsf1a (PMID 19531269)

Resiniferatoxin results in increased activity of protein:
- Trpv1 (PMID 21908651)

Interactions in context:
- 4-methylcatechol inhibits the reaction [resiniferatoxin results in decreased expression of CALCA protein] (PMID 18219259)
- resiniferatoxin inhibits the reaction [Lipopolysaccharides results in increased expression of CALCA protein] (PMID 17291600)
- resiniferatoxin promotes the reaction [Bee Venoms results in increased expression of FOS protein] (PMID 16621078)
- resiniferatoxin inhibits the reaction [IFNG protein results in increased abundance of Nitric Oxide] (PMID 14530214)
- resiniferatoxin inhibits the reaction [[IFNG protein results in increased abundance of Nitric Oxide] which results in increased expression of NOS2 protein] (PMID 14530214)
- resiniferatoxin inhibits the reaction [IFNG results in increased activity of STAT1 protein] (PMID 14530214)
- resiniferatoxin inhibits the reaction [IFNG results in increased expression of NOS2 protein] (PMID 14530214)
- resiniferatoxin promotes the reaction [Lipopolysaccharides results in increased expression of IL1B protein] (PMID 17291600)
- resiniferatoxin inhibits the reaction [Lipopolysaccharides results in increased activity of MAPK1 protein] (PMID 14530214)
- resiniferatoxin inhibits the reaction [Lipopolysaccharides results in increased activity of MAPK3 protein] (PMID 14530214)
- resiniferatoxin inhibits the reaction [[Lipopolysaccharides results in increased abundance of Nitric Oxide] which results in increased expression of NOS2 protein] (PMID 14530214)
- resiniferatoxin inhibits the reaction [Lipopolysaccharides results in increased expression of NOS2 mRNA] (PMID 14530214)
- resiniferatoxin inhibits the reaction [Lipopolysaccharides results in increased expression of NOS2 protein] (PMID 14530214)
- resiniferatoxin inhibits the reaction [Lipopolysaccharides results in increased expression of SST protein] (PMID 17291600)
- resiniferatoxin inhibits the reaction [Lipopolysaccharides results in increased expression of TAC1 protein] (PMID 17291600)
- capsazepine inhibits the reaction [resiniferatoxin results in increased expression of TNFRSF1A protein] (PMID 19531269)
- phenyl-N-tert-butylnitrone inhibits the reaction [resiniferatoxin results in increased expression of TNFRSF1A protein] (PMID 19531269)
- TRPV1 gene mutant form inhibits the reaction [resiniferatoxin results in increased expression of TNFRSF1A protein] (PMID 19531269)
- 1,2-bis(2-aminophenoxy)ethane N,N,N',N'-tetraacetic acid acetoxymethyl ester inhibits the reaction [resiniferatoxin inhibits the reaction [[Sodium Chloride co-treated with benzamil] results in increased activity of TRPV1 protein]] (PMID 19553475)
- 1,2-bis(2-aminophenoxy)ethane N,N,N',N'-tetraacetic acid acetoxymethyl ester promotes the reaction [resiniferatoxin promotes the reaction [[Sodium Chloride co-treated with benzamil] results in increased activity of TRPV1 protein]] (PMID 19553475)
- Calcium Chloride inhibits the reaction [resiniferatoxin affects the reaction [[Sodium Chloride co-treated with benzamil] results in increased activity of TRPV1 protein]] (PMID 19553475)
- Ionomycin promotes the reaction [Calcium Chloride inhibits the reaction [resiniferatoxin affects the reaction [[Sodium Chloride co-treated with benzamil] results in increased activity of TRPV1 protein]]] (PMID 19553475)
- resiniferatoxin inhibits the reaction [[Sodium Chloride co-treated with benzamil] results in increased activity of TRPV1 protein] (PMID 19553475)
- resiniferatoxin promotes the reaction [[Sodium Chloride co-treated with benzamil] results in increased activity of TRPV1 protein] (PMID 19553475)
- TRPV1 gene mutant form inhibits the reaction [resiniferatoxin results in increased abundance of Reactive Oxygen Species] (PMID 19531269)
- 4-methylcatechol inhibits the reaction [resiniferatoxin results in decreased expression of UCHL1 protein] (PMID 18219259)

Effects on cell and tissue processes:
- resiniferatoxin results in increased apoptotic DNA fragmentation, in Myeloid Cells, Cell Line (PMID 8891335)
- resiniferatoxin results in increased apoptotic process, in Myeloid Cells, Cell Line (PMID 8891335)
- resiniferatoxin inhibits the reaction [Reserpine results in increased response to pain], in Foot (PMID 31926196)
- resiniferatoxin inhibits the reaction [Reserpine results in increased response to temperature stimulus], in Tail (PMID 31926196)
